Type: protein
Organism: Homo sapiens

Curated causal relations that act on it:
1. SBF1 (Myotubularin-related protein 5) up-regulates the activity of [this protein] by binding.
  Evidence (PMID 12668758; Chlorocebus aethiops, COS-1 cell): We also demonstrate that [this protein] interacts with MTMR5 via its coiled-coil domain and that mutations in the coiled-coil domain of either [this protein] or MTMR5 abrogate this interaction. Through this interaction, MTMR5 increases the enzymatic activity of [this protein] and dictates its subcellular localization.

Regulated entity: MTMR2
Identifier: Q13614
Protein name: Phosphatidylinositol-3,5-bisphosphate 3-phosphatase MTMR2